glycine/sarcosine/dimethylglycine N-methyltransferase
KEGG ortholog K24071
Symbol: gsmt-sdmt
EC: 2.1.1.156, 2.1.1.157

[Reactions catalysed]
* 2 S-Adenosyl-L-methionine + Glycine <=> 2 S-Adenosyl-L-homocysteine + N,N-Dimethylglycine (R10060)
* 2 S-Adenosyl-L-methionine + Sarcosine <=> 2 S-Adenosyl-L-homocysteine + Betaine (R10061)

[Pathways]
* Glycine, serine and threonine metabolism (map00260)
* Metabolic pathways (map01100)

[Functional classification]
* Enzymes > 2. Transferases > 2.1  Transferring one-carbon groups > 2.1.1  Methyltransferases > 2.1.1.156  glycine/sarcosine N-methyltransferase
* Enzymes > 2. Transferases > 2.1  Transferring one-carbon groups > 2.1.1  Methyltransferases > 2.1.1.157  sarcosine/dimethylglycine N-methyltransferase

[Cross-references]
* COG: COG0500
* GO: 0017174 0052730 0052729

[References]
* Nyyssola A et al. Extreme halophiles synthesize betaine from glycine by methylation. J Biol Chem 275:22196-201 (2000) doi:10.1074/jbc.M910111199
